# 3-Butyn-1-al + PQQH2 <=> 3-Butyn-1-ol + PQQ
KEGG reaction R05121

Equation
3-Butyn-1-al + PQQH2 <=> 3-Butyn-1-ol + PQQ

Compounds
  PQQ (C00113, C14H6N2O8)
  PQQH2 (C01359, C14H8N2O8)
  3-Butyn-1-al (C06145, C4H4O)
  3-Butyn-1-ol (C06146, C4H6O)

Substrate-product pairs
  3-Butyn-1-al / 3-Butyn-1-ol (RC00087)

Pathways
  Butanoate metabolism (map00650)

Cross-references
  RHEA: 31266
